Organism: Bos taurus (Bovine)

Sub-pathway: thiamine diphosphate from thiamine
Step 1 of 1: Thiamine pyrophosphokinase 1, gene TPK1, UniProt Q5E9T4, EC 2.7.6.-
  thiamine + UTP => thiamine diphosphate + UMP + H(+) [RHEA:79423]
  Function: Catalyzes the phosphorylation of thiamine to thiamine pyrophosphate (TPP) utilizing UTP and therefore links the biosynthesis of TPP to pyrimidines metabolism. By producing thiamine pyrophosphate, a cofactor of the mitochondrial pyruvate dehydrogenase indirectly regulates pyruvate oxidation and lipogenesis. Although it can also catalyze thiamine phosphorylation using ATP and CTP in vitro, it does so with significantly lower efficiency and without physiological relevance evidence.
  Evidence for the pathway: by similarity

Pathway: thiamine diphosphate biosynthesis (cofactor biosynthesis) in Bos taurus (Bovine).
